Pathway figure: CELF2 affects ferroptosis through the PI3K/AKT signalling pathway
Paper: Role of CELF2 in ferroptosis: Potential targets for cancer therapy (Review). Jiahao Li, et al. Int J Mol Med. 2023 Oct;52(4). PMC10500222, F2
Automatic matches of the figure's words to Homo sapiens gene names (unchecked): GPX4, SLC7A11, CELF2, PTEN, EIF4EBP1, MTOR, FTH1, NQO1, MT1G, FYN

Caption: CELF2 affects ferroptosis through the PI3K/AKT signalling pathway. CELF2, CUGBP, ELAV-like family number 2; HIF-1α, hypoxia inducible factor-1α; SLC7A11, solute carrier family 7 member 11; FTH1, ferritin heavy chain 1; HO-1, heme oxygenase 1; NQO1, NAD(P)H:quinone oxidoreductase 1; MT1G, metallothionein 1G; SREBP-1, sterol regulatory element binding protein-1; GPX4, glutathione peroxidase 4; eIF-4, eukaryotic initiation factor-4E; EBP1, eIF4E-binding protein 1; p70S6K, TRPV1-ribosomal protein 70 S6 kinase; mTOR, mechanistic target of rapamycin; GSK3β, glycogen synthase kinase 3β; PTEN, phosphatase and tensin homolog
